# CD53
Organism: Homo sapiens
Identifier: P19397
Protein name: Leukocyte surface antigen CD53

Regulation collected from pathway and interaction resources:
1. GGT1 (Glutathione hydrolase 1 proenzyme) acts on CD53 [Cellinker, HPRD; PMID 21428930, 9862348]
2. HLA-DRA (HLA class II histocompatibility antigen, DR alpha chain) acts on CD53 [Cellinker; PMID 21428930, 8119731]
3. HLA-DRB1 (HLA class II histocompatibility antigen, DRB1 beta chain) acts on CD53 [Cellinker; PMID 21428930, 8119731]
4. CD2 (T-cell surface antigen CD2) acts on CD53 [Cellinker, HPRD; PMID 1346273]
5. CD40LG (CD40 ligand) acts on CD53 [Cellinker; PMID 21428930]
6. HLA-C (HLA class I histocompatibility antigen, C alpha chain) acts on CD53 [Cellinker; PMID 21428930]
7. IL2 (Interleukin-2) acts on CD53 [CellTalkDB, Cellinker, EMBRACE, Fantom5, HPRD, Ramilowski2015, connectomeDB2020, iTALK; PMID 7963560]
8. IL4 (Interleukin-4) acts on CD53 [CellTalkDB, Cellinker, EMBRACE, Fantom5, HPRD, Ramilowski2015, connectomeDB2020, iTALK; PMID 7963560]
9. MS4A1 (B-lymphocyte antigen CD20) acts on CD53 [Cellinker; PMID 21428930]
10. FOXP3 (Forkhead box protein P3) regulates transcription of CD53 [HTRIdb; PMID 20554955]
11. Transcription factors without a cited paper, each regulates transcription of CD53: ETS1 [PAZAR, RegNetwork, TRED, DoRothEA confidence A]; SPI1 [ARACNe-GTEx, ENCODE-proximal, HOCOMOCO, PAZAR, RegNetwork, TRED, DoRothEA confidence A]

Intercellular roles and location: adhesion, cell adhesion, cell surface, extracellular, intracellular, plasma membrane, plasma membrane transmembrane, receptor, transmembrane